Caption: Mitochondrial pathway demonstrating location of dysfunctional molecules along its spectrum. Up-regulated genes were labeled with red color and down-regulated gene was labeled with green color.
Paper: Imaging genomic mapping of an invasive MRI phenotype predicts patient outcome and metabolic dysfunction: a TCGA glioma phenotype research group project. Rivka R Colen, et al. BMC Med Genomics. 2014;7:30-30. PMC4057583, F8
Pathway figure: Mitochondrial pathway demonstrating location of dysfunctional molecules along its spectrum
